Reaction: Glycerate 1,3-bisphosphate + 2-Deoxy-D-ribose 1-phosphate <-> Glycerate 3-phosphate + 2-Deoxy-D-ribose 1,5-bisphosphate (SABIO-RK)

Homo sapiens: glucose-1,6-bisphosphate synthase (EC 2.7.1.106), PGM2L1 (Q6PCE3). Source: Molecular identification of mammalian phosphopentomutase and glucose-1,6-bisphosphate synthase, two members of the alpha-D-phosphohexomutase family (PMID 17804405).
  Glycerate 1,3-bisphosphate + 2-Deoxy-D-ribose 1-phosphate => Glycerate 3-phosphate + 2-Deoxy-D-ribose 1,5-bisphosphate; recombinant; pH 7.4, 30 °C; concentration(unknown compound) 0.0008 to 0.0028 mg/ml, Vmax 2.267e-05 ± 5e-07 mol s^-1 g^-1, kcat/Km(2-Deoxy-D-ribose 1-phosphate) 5.6e+06 ± 2e+05 M^-1 s^-1, Km(2-Deoxy-D-ribose 1-phosphate) 3e-07 ± 1e-08 M